alpha-pentyl-3-(2-quinolinylmethoxy)benzenemethanol
organism not stated, Comparative Toxicogenomics Database, MeSH C049740

Alpha-pentyl-3-(2-quinolinylmethoxy)benzenemethanol results in decreased activity of protein:
- ALOX5 (PMID 18927292)

Interactions in context:
- alpha-pentyl-3-(2-quinolinylmethoxy)benzenemethanol binds to and results in decreased activity of CYSLTR1 protein (PMID 19837106)
